# Metachromatic leukodystrophy
KEGG disease H00127
Category: Inherited metabolic disorder, Lysosomal disease

Metachromatic leukodystrophy (MLD) is an autosomal recessive demyelinating lysosomal storage disease caused by deficiency of lysosomal arylsulfatase A (ARSA). The enzyme defect results in the accumulation of sulfatide in the central and peripheral nervous systems and extensive white matter damage and loss of both cognitive and motor functions. Mutated PSAP gene resulting in sphingolipid activator protein B deficiency is known to cause MLD variant in which ARSA is normal.

Genes
  (MLD) ARSA (arylsulfatase A)
  (MLDSAPB) PSAP (prosaposin)

Pathways
  Sphingolipid metabolism (hsa00600)
  Lysosome (hsa04142)

Networks
  Sphingolipid degradation (nt06014)
  Lysosome (nt06551)

Drugs
  Atidarsagene autotemcel

Parent group
  Sphingolipidosis
  Lysosomal storage disease

Subgroups
  Metachromatic leukodystrophy due to saposin B deficiency (MLDSAPB)

Classification
  Human diseases in ICD-11 classification > 05 Endocrine, nutritional or metabolic diseases > Metabolic disorders > Inborn errors of metabolism > 5C56  Lysosomal diseases
  Pathway-based classification of diseases > Lipid/glycolipid metabolism > nt06014  Sphingolipid degradation
  Pathway-based classification of diseases > Cellular processes > nt06551  Lysosome

Cross-references
  ICD-11: 5C56.02
  MeSH: D007966
  OMIM: 250100 249900

References
  Heese BA. Current strategies in the management of lysosomal storage diseases. Semin Pediatr Neurol 15:119-26 (2008) doi:10.1016/j.spen.2008.05.005
  Eckhardt M. The role and metabolism of sulfatide in the nervous system. Mol Neurobiol 37:93-103 (2008) doi:10.1007/s12035-008-8022-3
  Kolter T and Sandhoff K. Sphingolipid metabolism diseases. Biochim Biophys Acta 1758:2057-79 (2006) doi:10.1016/j.bbamem.2006.05.027
  Sevin C et al. Enzyme, cell and gene-based therapies for metachromatic leukodystrophy. J Inherit Metab Dis 30:175-83 (2007) doi:10.1007/s10545-007-0540-z
  Polten A et al. Molecular basis of different forms of metachromatic leukodystrophy. N Engl J Med 324:18-22 (1991) PMID:1670590 [MLD]
  Kuchar L et al. Prosaposin deficiency and saposin B deficiency (activator-deficient metachromatic leukodystrophy): report on two patients detected by analysis of urinary sphingolipids and carrying novel PSAP gene mutations. Am J Med Genet A 149A:613-21 (2009) PMID:19267410 [MLDSAPB]
